Relations of Homo sapiens SLC52A3 in Comparative Toxicogenomics Database, through Pathway Commons
Pathway Commons computed the links between genes from records about chemicals. Many just mean that two genes share a chemical or a treatment in the cited papers.

SLC52A3 has its expression controlled by NOG [PMID 27188386].
SLC52A3 is affected by 4,4'-sulfonyldiphenol [PMID 31601247]; Lactic Acid [PMID 30851411]; N(alpha)-methyl-L-tryptophan [PMID 31054353]; Resveratrol [PMID 23557933]; atrazine [PMID 22378314, 25929836]; benzo[a]pyrene [PMID 27901495, 32234424]; bisphenol A [PMID 30248606, 31715268, 32156529]; dorsomorphin [PMID 27188386]; entinostat [PMID 26272509, 27188386]; methylarsonous acid [PMID 18448484]; panobinostat [PMID 26272509, 27188386]; propanal [PMID 26079696]; silicon dioxide [PMID 25895662]; sodium arsenite [PMID 18448484, 29301061, 29361514, 32844245]; testosterone [PMID 33359661]; valproic acid [PMID 23179753, 23527032, 25979313, 26272509, 27188386].